Organism: Helicobacter hepaticus (strain ATCC 51449 / 3B1)

Member: Phosphomethylpyrimidine synthase, gene thiC (HH_1581), UniProt Q7VFU4, EC 4.1.99.17
  5-amino-1-(5-phospho-beta-D-ribosyl)imidazole + S-adenosyl-L-methionine = 4-amino-2-methyl-5-(phosphooxymethyl)pyrimidine + CO + 5'-deoxyadenosine + formate + L-methionine + 3 H(+) [RHEA:24840]
  Cofactors: [4Fe-4S] cluster
  Evidence for the pathway: by sequence model
Member: Thiazole synthase, gene thiG (HH_1851), UniProt Q7VF28, EC 2.8.1.10
  [ThiS sulfur-carrier protein]-C-terminal-Gly-aminoethanethioate + 2-iminoacetate + 1-deoxy-D-xylulose 5-phosphate = [ThiS sulfur-carrier protein]-C-terminal Gly-Gly + 2-[(2R,5Z)-2-carboxy-4-methylthiazol-5(2H)-ylidene]ethyl phosphate + 2 H2O + H(+) [RHEA:26297]
  Location: Cytoplasm
  Function: Catalyzes the rearrangement of 1-deoxy-D-xylulose 5-phosphate (DXP) to produce the thiazole phosphate moiety of thiamine. Sulfur is provided by the thiocarboxylate moiety of the carrier protein ThiS. In vitro, sulfur can be provided by H(2)S.
  Evidence for the pathway: by sequence model

Pathway: thiamine diphosphate biosynthesis (cofactor biosynthesis) in Helicobacter hepaticus (strain ATCC 51449 / 3B1).
